Reaction: N-(4-Oxobutylpyrrolinium) ion <=> 1-Formylpyrrolizidine + H+
KEGG reaction R13140

Equation
N-(4-Oxobutylpyrrolinium) ion <=> 1-Formylpyrrolizidine + H+

Compounds
H+ (C00080, H)
N-(4-Oxobutylpyrrolinium) ion (C22647, C8H14NO)
1-Formylpyrrolizidine (C22648, C8H13NO)

Enzymes
homospermidine oxidase (EC 1.4.3.27)

Comment
spontaneous
the last step of three-step reaction (see R13141, R13138+R13139+R13140)

Cross-references
RHEA: 77934
